Possible Homo sapiens genes, matched automatically to the figure's text: PRKN, RING1

Caption: (A) Model representation of how ataxin-3-mediated deubiquitination regulates parkin self-ubiquitination. When parkin ubiquitinates itself, the charged E2-Ub thioester transfers the Ub onto C431 in parkin to form a transient parkin-Ub thioester complex (1). Parkin now transfers this Ub onto one of its own lysines generating an isopeptide linkage (2). Following the transfer of Ub onto itself, parkin is now free to receive a new Ub and this continues the cycle of parkin self-ubiquitination (3). When ataxin-3 is present, we propose that ataxin-3, through its interaction with the IBR-RING2 domain of parkin, blocks the C431 residue, impeding parkin from forming a parkin-Ub thioester. Instead, ataxin-3 now interacts with the E2, directing the transfer of Ub onto a lysine within ataxin-3 (4). This isopeptide linkage is transient as ataxin-3 can catalyze its removal (5) (unpublished data), allowing ataxin-3 to repeat this cycle of self-ubiquitination/deubiquitination, thereby reducing the ability of parkin to ubiquitinate itself (6 and 7). (B) Proposed model for how the expanded ataxin-3 can promote the autophagic clearance of parkin. In the presence of calcium, calpains cleave full-length ataxin-3, generating fragments containing the expanded polyQ tract (1). These fragments can associate with mitochondria (2), causing mitochondrial damage, parkin recruitment (3), and ultimately parkin-mediated clearance of itself and the mitochondria via the autophagy pathway (6). Alternatively, these expanded polyQ fragments also have a propensity to aggregate (4), recruiting parkin and CHIP (5), which now act to direct these aggregates and themselves for autophagic clearance (6).
Paper: Ataxin-3 and Its E3 Partners: Implications for Machado–Joseph Disease. Thomas M. Durcan, et al. Front Neurol. 2013;4:46. PMC3644722, F2
Pathway figure: Model representation of how ataxin-3-mediated deubiquitination regulates parkin self-ubiquitination
